# POGZ (pogo transposable element derived with ZNF domain)

Organism: Homo sapiens
Source: CollecTRI2
Regulator class: DNA-binding transcription factor
Content: signed links from curated resources and from text mining of abstracts (ExTRI2); counts in brackets are statements of an increase or a decrease

Activated targets (4):
- BCL11A (BCL11 transcription factor A): ExTRI2; PMID 29898395
- AURKB (aurora kinase B): ExTRI2; PMID 20562864
- SERPINA3 (serpin family A member 3): ExTRI2; PMID 37494184
- OXTR (oxytocin receptor): ExTRI2; PMID 33726803
